MNXR111367: R07782

Reaction: H(+) (MNXM1) + 3,5-dibromo-4-hydroxybenzoate (MNXM2932) + NH4(+) (MNXM729302) = 3,5-dibromo-4-hydroxybenzamide (MNXM36095) + H2O (WATER)
Mass and charge balanced.
EC numbers: 3.5.1.-

The same reaction in each source database:
- KEGG R07782: 3,5-Dibromo-4-hydroxybenzamide + H2O <=> 3,5-Dibromo-4-hydroxybenzoate + Ammonia
- ModelSEED rxn07596 (R07782): H2O + 3,5-Dibromo-4-hydroxybenzamide = NH3 + 3,5-Dibromo-4-hydroxybenzoate
